Bacteriochlorophyllide g
KEGG compound C21441

Reactions
Bacteriochlorophyllide g + 2 Oxidized ferredoxin + ADP + Orthophosphate <=> Divinyl chlorophyllide a + 2 Reduced ferredoxin + ATP + H2O + 2 H+ (R11531, EC 1.3.7.14)
